MNXR133965: reaction in the MetaNetX namespace

Reaction: succinyl-CoA + D-arginine = N-Succinyl-D-arginine + CoA
Not balanced or not checked.
Compounds:
- succinyl-CoA (MNXM1104774; chebi:57292), C25H35N7O19P3S, charge -5, SMILES CC(C)(COP(=O)([O-])OP(=O)([O-])OC[C@H]1O[C@@H](N2C=NC3=C2N=CN=C3N)[C@H](O)[C@@H]1OP(=O)([O-])[O-])[C@@H](O)C(=O)NCCC(=O)NCCSC(=O)CCC(=O)[O-]
- D-arginine (MNXM1552; chebi:32689), C6H15N4O2, charge 1, SMILES NC(=[NH2+])NCCC[C@@H]([NH3+])C(=O)[O-]
- N-Succinyl-D-arginine (MNXM164962; sabiorkM:24645)
- CoA (MNXM727276; chebi:57287), C21H32N7O16P3S, charge -4, SMILES CC(C)(COP(=O)([O-])OP(=O)([O-])OC[C@H]1O[C@@H](N2C=NC3=C2N=CN=C3N)[C@H](O)[C@@H]1OP(=O)([O-])[O-])[C@@H](O)C(=O)NCCC(=O)NCCS
EC numbers: 2.3.1

The same reaction in each source database:
- SABIO-RK 9750: Succinyl-CoA + D-Arginine = Coenzyme A + N-Succinyl-D-arginine
